small nucleolar RNA SNORA67
KEGG ortholog K26359
Symbol: SNORA67, U67

## Functional classification
- KEGG Orthology (KO) > Brite Hierarchies > Protein families: genetic information processing > Ribosome biogenesis
- KEGG Orthology (KO) > Brite Hierarchies > RNA family > Non-coding RNAs
- Ribosome biogenesis > Related small nucleolar RNAs > Box H/ACA snoRNAs > SnoRNAs act as guides for pseudouridynation
- Non-coding RNAs > Small nucleolar RNA

## Genes in model organisms
- Homo sapiens (human): 124900221, 124900238, 124900429, SNORA67
- Mus musculus (house mouse): Gm24029, Gm24151, Gm25697, Gm24493, Gm26494, Gm24147, Gm25480
- Rattus norvegicus (rat): Snora67, 120095402, 120095403, 120096106, 120096107, 120096380, 120097975, 120100349

## References
- Ganot P et al. Site-specific pseudouridine formation in preribosomal RNA is guided by small nucleolar RNAs. Cell 89:799-809 (1997) PMID:9182768
